Left side:
- 7-hydroxy-4-isopropenyl-7-methyloxepan-2-one: CHEBI:64274; formula C10H16O3, charge 0; SMILES C=C(C)C1CCC(C)(O)OC(=O)C1
Right side:
- 3-isopropenyl-6-oxoheptanoate: CHEBI:64234; formula C10H15O3, charge -1; SMILES C=C(C)C(CCC(C)=O)CC(=O)[O-]
- H(+) [hydron]: CHEBI:15378; formula H, charge 1; SMILES [H+]
Reaction SMILES (left to right): C=C(C)C1CCC(C)(O)OC(=O)C1>>C=C(C)C(CCC(C)=O)CC(=O)[O-].[H+]
Status: approved, chemically balanced.

Literature: PMID:10769172, PMID:10224006

These participants make up RHEA:32599: 7-hydroxy-4-isopropenyl-7-methyloxepan-2-one = 3-isopropenyl-6-oxoheptanoate + H(+)
Cross-references: MetaCyc RXN-9955
Comment: RHEA:32599 part of RHEA:55004
General form of 2 reaction(s):
- (4S,7S)-7-hydroxy-4-isopropenyl-7-methyloxepan-2-one = (3S)-3-isopropenyl-6-oxoheptanoate + H(+) (RHEA:54876)
- (4R,7R)-7-hydroxy-4-isopropenyl-7-methyloxepan-2-one = (3R)-3-isopropenyl-6-oxoheptanoate + H(+) (RHEA:54880)
